DYRK1B-HAN11 complex
Oryctolagus cuniculus, CORUM

The DYRK1B-HAN11 complex inactivates glycogen synthase by phosphorylation of site 3a.

Synonyms: DYRK1B-DCAF7 complex
Functions: protein phosphorylation; negative regulation of glycogen metabolic process
Cell line: COSM9 cells
Purification: anti tag coimmunoprecipitation
Reference: PMID 14593110

Subunits (2):
- DYRK1B (dual specificity tyrosine phosphorylation regulated kinase 1B): Uncharacterized protein
- DCAF7 (DDB1 and CUL4 associated factor 7): Uncharacterized protein
